MNXR206788: reaction in the MetaNetX namespace

Reaction: D-ribulose 5-phosphate = alpha-D-Ribose 5-phosphate
Mass and charge balanced.

The same reaction in each source database:
- VMH RPI: alpha-D-Ribose 5-phosphate => D-ribulose 5-phosphate(2-)
- VMH r0249: alpha-D-Ribose 5-phosphate => D-ribulose 5-phosphate(2-)
